1-(9Z-octadecenoyl)-sn-glycero-3-phospho-L-serine + (9Z,12Z)-octadecadienoyl-CoA = 1-(9Z-octadecenoyl)-2-(9Z,12Z-octadienoyl)-sn-glycero-3-phospho-L-serine + CoA
Rhea reaction RHEA:37375

Left side:
- 1-(9Z-octadecenoyl)-sn-glycero-3-phospho-L-serine [1-oleoyl-sn-glycero-3-phosphoserine(1−)]: CHEBI:74617; formula C24H45NO9P, charge -1; SMILES CCCCCCCC/C=C\CCCCCCCC(=O)OC[C@@H](O)COP(=O)([O-])OC[C@H]([NH3+])C(=O)[O-]
- (9Z,12Z)-octadecadienoyl-CoA [linoleoyl-CoA(4−)]: CHEBI:57383; formula C39H62N7O17P3S, charge -4; SMILES CCCCC/C=C\C/C=C\CCCCCCCC(=O)SCCNC(=O)CCNC(=O)[C@H](O)C(C)(C)COP(=O)([O-])OP(=O)([O-])OC[C@H]1O[C@@H](n2cnc3c(N)ncnc32)[C@H](O)[C@@H]1OP(=O)([O-])[O-]
Right side:
- 1-(9Z-octadecenoyl)-2-(9Z,12Z-octadienoyl)-sn-glycero-3-phospho-L-serine [1-oleoyl-2-linoleoyl-sn-glycero-3-phospho-L-serine(1−)]: CHEBI:74892; formula C42H75NO10P, charge -1; SMILES CCCCC/C=C\C/C=C\CCCCCCCC(=O)O[C@H](COC(=O)CCCCCCC/C=C\CCCCCCCC)COP(=O)([O-])OC[C@H]([NH3+])C(=O)[O-]
- CoA [coenzyme A(4−)]: CHEBI:57287; formula C21H32N7O16P3S, charge -4; SMILES CC(C)(COP(=O)([O-])OP(=O)([O-])OC[C@H]1O[C@@H](n2cnc3c(N)ncnc32)[C@H](O)[C@@H]1OP(=O)([O-])[O-])[C@@H](O)C(=O)NCCC(=O)NCCS
Reaction SMILES (left to right): CCCCCCCC/C=C\CCCCCCCC(=O)OC[C@@H](O)COP(=O)([O-])OC[C@H]([NH3+])C(=O)[O-].CCCCC/C=C\C/C=C\CCCCCCCC(=O)SCCNC(=O)CCNC(=O)[C@H](O)C(C)(C)COP(=O)([O-])OP(=O)([O-])OC[C@H]1O[C@@H](N2C=NC3=C2N=CN=C3N)[C@H](O)[C@@H]1OP(=O)([O-])[O-]>>CCCCC/C=C\C/C=C\CCCCCCCC(=O)O[C@H](COC(=O)CCCCCCC/C=C\CCCCCCCC)COP(=O)([O-])OC[C@H]([NH3+])C(=O)[O-].CC(C)(COP(=O)([O-])OP(=O)([O-])OC[C@H]1O[C@@H](N2C=NC3=C2N=CN=C3N)[C@H](O)[C@@H]1OP(=O)([O-])[O-])[C@@H](O)C(=O)NCCC(=O)NCCS
Status: approved, chemically balanced.
Gene Ontology function: GO:0106263 1-acylglycerophosphoserine O-acyltransferase activity
Specific form of: a 1-acyl-sn-glycero-3-phospho-L-serine + (9Z,12Z)-octadecadienoyl-CoA = 1-acyl-2-(9Z,12Z-octadecadienoyl)-sn-glycero-3-phospho-L-serine + CoA (RHEA:37567)

Enzymes curated in Swiss-Prot (6 proteins, 4 organisms):
- Homo sapiens (Human): LPCAT3, Lysophospholipid acyltransferase 5 (Q6P1A2; physiological direction left-to-right; experimental; PMID:18772128); MBOAT1, Membrane-bound glycerophospholipid O-acyltransferase 1 (Q6ZNC8; physiological direction left-to-right; experimental; PMID:18772128)
- Mus musculus (Mouse): Mboat1, Membrane-bound glycerophospholipid O-acyltransferase 1 (Q8BH98; physiological direction left-to-right; by similarity); Lpcat3, Lysophospholipid acyltransferase 5 (Q91V01; physiological direction left-to-right; experimental; PMID:18287005)
- Bos taurus (Bovine): LPCAT3, Lysophospholipid acyltransferase 5 (Q3SZL3; physiological direction left-to-right; by similarity)
- Rattus norvegicus (Rat): Lpcat3, Lysophospholipid acyltransferase 5 (Q5FVN0; physiological direction left-to-right; by similarity)

Literature: PMID:18772128, PMID:18287005
